Curated chemical-gene interactions, Comparative Toxicogenomics Database
Organism: Homo sapiens

The compound results in decreased expression of protein:
- INS, TNF (PMID 22674882)

Compound: chromium dinicocysteinate (MeSH C555349)
